MNXR157066: Exchange of ProHistyr

Reaction: Pro-His-Tyr (MNXM744857) [side 1] = Pro-His-Tyr (MNXM744857) [side 2]
Mass and charge balanced. Transport between compartments.
Compounds:
- Pro-His-Tyr (MNXM744857; chebi:162373), C20H25N5O5, charge 0, SMILES O=C(O)[C@H](CC1=CC=C(O)C=C1)NC(=O)[C@H](CC1=CN=CN1)NC(=O)[C@@H]1CCCN1

The same reaction in each source database:
- BiGG EX_prohistyr_e (Exchange of ProHistyr): Prolyl-Histidyl-Tyrosine [model boundary] = Prolyl-Histidyl-Tyrosine [extracellular]
